Organism: Homo sapiens

Regulation collected from pathway and interaction resources:
- PGR (Progesterone receptor) induces transcription of [this gene product] [HTRI, HTRIdb, DoRothEA confidence D; PMID 20034404]
- Binding partners, no direction known: NFIC [HPRD, SPIKE; PMID 16189514]; SCAND1 [HPRD, HuRI, IntAct, SPIKE; PMID 16189514, 25416956]; ZKSCAN4 [HINT, HuRI, IntAct; PMID 26871637, 25416956, 31515488, 32296183]; ZSCAN32 [HPRD, SPIKE; PMID 16189514]

Intercellular roles and location: intracellular

Target: ZKSCAN7
Identifier: Q9P0L1
Protein name: Zinc finger protein with KRAB and SCAN domains 7